Sivakumar2011 - Notch Signaling Pathway (BioModels BIOMD0000000396)

Organism: Mammalia
Publication: PMID 21978399
Annotated as: GO:0007219

Sivakumar2011 - Notch Signaling Pathway
Notch is a transmembrane receptor that mediates local cell-cell communication and coordinates a signaling cascade. It plays a key role in modulating cell fate decisions throughout the development of invertebrate and vertebrate species and the misregulation leads to a number of human diseases.
References:
Notch signaling: from the outside in.
Notch signaling in hematopoiesis and early lymphocyte development.
An overview of the Notch signalling pathway.
Notch and cancer: best to avoid the ups and downs.
Notch signaling: control of cell communication and cell fate.
This model is described in the article:
A systems biology approach to model neural stem cell regulation by notch, shh, wnt, and EGF signaling pathways.
Sivakumar KC, Dhanesh SB, Shobana S, James J, Mundayoor S.
Omics: a Journal of Integrative Biology. 2011; 15(10):729-737
Abstract:
The Notch, Sonic Hedgehog (Shh), Wnt, and EGF pathways have long been known to influence cell fate specification in the developing nervous system. Here we attempted to evaluate the contemporary knowledge about neural stem cell differentiation promoted by various drug-based regulations through a systems biology approach. Our model showed the phenomenon of DAPT-mediated antagonism of Enhancer of split [E(spl)] genes and enhancement of Shh target genes by a SAG agonist that were effectively demonstrated computationally and were consistent with experimental studies. However, in the case of model simulation of Wnt and EGF pathways, the model network did not supply any concurrent results with experimental data despite the fact that drugs were added at the appropriate positions. This paves insight into the potential of crosstalks between pathways considered in our study. Therefore, we manually developed a map of signaling crosstalk, which included the species connected by representatives from Notch, Shh, Wnt, and EGF pathways and highlighted the regulation of a single target gene, Hes-1, based on drug-induced simulations. These simulations provided results that matched with experimental studies. Therefore, these signaling crosstalk models complement as a tool toward the discovery of novel regulatory processes involved in neural stem cell maintenance, proliferation, and differentiation during mammalian central nervous system development. To our knowledge, this is the first report of a simple crosstalk map that highlights the differential regulation of neural stem cell differentiation and underscores the flow of positive and negative regulatory signals modulated by drugs.

Compartments: default (size 1); cytosol (size 1); nucleus (size 1)

Species
- Fringe [default]: symbol s2; protein; initial 5; UniProt Q8NES3 LFNG. Long Name: Fringe Synonym: Lunatic Fringe,Manic Fringe,Radical Fringe Accession: P01107
- fucose [default]: symbol s4; simple molecule; initial 5; CHEBI:18287. Long Name: Fucose Synonym: Synonym not specified Accession: S01795
- Delta [default]: symbol s7; protein; initial 5; UniProt O00548 DLL1. Long Name: Delta Synonym: Delta-like1,Delta-like3,Delta-like4,DeltaC,LAG-2 Accession: P01116
- NI_sub_c_sub_t [cytosol]: symbol s15; protein; initial 5; GO:0043234. Long Name: Notch intracellular tethered fragment Synonym: Synonym not specified Accession: P01119
- N_sub_tm [cytosol]: symbol s19; protein; initial 0; GO:0043234. Long Name: Notch transmembrane domain fragment Synonym: Synonym not specified Accession: P01114
- TACE [cytosol]: symbol s21; protein; initial 0.5; UniProt Q8TE56 ADAMTS17. Long Name: TACE Synonym: A disintegrin and metalloproteinase domain 17,ADAM17,Tumor necrosis factor alpha converting enzyme Accession: P01105
- a7_degraded [default]: symbol s22; degraded; initial 0; CHEBI:36080. Long Name: a7_degraded Synonym: Synonym not specified Accession: U02511
- Neuralized [default]: symbol s23; protein; initial 0.5; UniProt Q9BR09 NEURL2. Long Name: Neuralized Synonym: Neu Accession: P01117
- Numb [cytosol]: symbol s25; protein; initial 0.64; UniProt P49757 NUMB. Long Name: Numb Synonym: Synonym not specified Accession: P01118
- Mastermind [nucleus]: symbol s27; protein; initial 0.5; UniProt Q92585 MAML1. Long Name: Mastermind Synonym: MECT-1,Mastermind-like 1 (MAML1),Mastermind-like2 (MAML2),Mastermind-like3(MAML3),mucoepidermoid carcinoma-translocated 1 Accession: P01106
- Su(H) [nucleus]: symbol s26; protein; initial 5; UniProt P28159 Su(H). Long Name: Suppressor of Hairless [Su(H)] Synonym: C-promoter binding factor 1,CBF1,IKJRB1,Immunoglobulin Kappa J region recombination signal-binding protein 1,LAG-1 Accession: P01101
- CoR [nucleus]: symbol s28; protein; initial 5. Long Name: Co-repressors Synonym: Synonym not specified Accession: P01112
- Complex_br_(Su(H)/CoR) [nucleus]: symbol s32; complex; initial 0; GO:0043234. Long Name: Long Name: Suppressor of Hairless and Co-repressors Synonym: Synonym not specified Accession: U05412 Heterodimer Member Info: Su(H)#PROTEIN#Suppressor of Hairless [Su(H)]#P01101#C-promoter binding factor 1|CBF1|IKJRB1|Immunoglobulin Kappa J region recombination signal-binding protein 1|LAG-1#;CoR#PROTEIN#Co-repressors#P01112##
- CoA [nucleus]: symbol s29; protein; initial 0.5; CHEBI:36080. Long Name: Co-Activators Synonym: Synonym not specified Accession: P01100
- NI_sub_c_sub_s [nucleus]: symbol s24; protein; initial 0; GO:0043234. Long Name: Notch intracellular soluble fragment Synonym: Synonym not specified Accession: P01120
- Complex_br_(Mastermind/Su(H)/_br_CoA/NI_sub_c_sub_s) [nucleus]: symbol s35; complex; initial 0; GO:0043234. Long Name: Long Name: Long name not specified Synonym: Synonym not specified Accession: U05413 Heterodimer Member Info: CoA#PROTEIN#Co-Activators#P01100##;Su(H)#PROTEIN#Suppressor of Hairless [Su(H)]#P01101#C-promoter binding factor 1|CBF1|IKJRB1|Immunoglobulin Kappa J region recombination signal-binding protein 1|LAG-1#;Mastermind#PROTEIN#Mastermind#P01106#MECT-1|Mastermind-like 1 (MAML1)|Mastermind-like2 (MAML2)|Mastermind-like3(MAML3)|mucoepidermoid carcinoma-translocated 1#;NIcs#PROTEIN#Notch intracellular soluble fragment#P01120##
- NI_sub_c_sub_s (ubiquitinated) [nucleus]: symbol s37; protein; initial 0; GO:0043234. Long Name: Notch intracellular soluble fragment Synonym: Synonym not specified Accession: P01120
- Sel 10 [nucleus]: symbol s38; protein; initial 0.6; UniProt Q9UBV2 SEL1L. Long Name: Sel 10 Synonym: Synonym not specified Accession: P01102
- Ub [nucleus]: symbol s39; simple molecule; initial 0.5. Long Name: Ubiquitin Synonym: Synonym not specified Accession: S01796
- a46_degraded [nucleus]: symbol s40; degraded; initial 0; CHEBI:36080. Long Name: a46_degraded Synonym: Synonym not specified Accession: U02510
- Notch [cytosol]: symbol s1; protein; initial 5; UniProt Q6IAD4. Long Name: Notch Synonym: GLP-1,LIN-12,Notch1,Notch2,Notch3,Notch4 Accession: P01099
- Complex_br_(Delta/N_sub_ext) [default]: symbol s18; complex; initial 0; GO:0043234. Long Name: Long Name: Delta and Notch extracellular fragment Synonym: Synonym not specified Accession: U05409 Heterodimer Member Info: Next#PROTEIN#Serrate and Notch extracellular fragment#P01103##;Delta#PROTEIN#Delta#P01116#Delta-like1|Delta-like3|Delta-like4|DeltaC|LAG-2#
- Notch (unknown) [cytosol]: symbol s41; protein; initial 0; UniProt Q6IAD4. Long Name: Notch Synonym: GLP-1,LIN-12,Notch1,Notch2,Notch3,Notch4 Accession: P01099
- Neurotic [default]: symbol s42; protein; initial 5; UniProt Q9V6X7 Ofut1. Long Name: Neurotic Synonym: O-fucosyltransferase 1,O-fut1,OFUT1,Ofut1 Accession: P01115
- Serrate [default]: symbol s48; protein; initial 5; UniProt Q6SPF9. Long Name: Serrate Synonym: APX-1,F16B12.2,Jagged1,Jagged2 Accession: P01104
- Complex_br_(Serrate/Notch) [cytosol]: symbol s53; complex; initial 0; GO:0043234. Long Name: Long Name: Serrate and Notch (fucosylated) Synonym: Synonym not specified Accession: U05410 Heterodimer Member Info: Notch#PROTEIN#Notch#P01099#GLP-1|LIN-12|Notch1|Notch2|Notch3|Notch4#;Serrate#PROTEIN#Serrate#P01104#APX-1|F16B12.2|Jagged1|Jagged2#
- Complex_br_(Serrate/N_sub_ext) [default]: symbol s60; complex; initial 0; GO:0043234. Long Name: Long Name: Serrate and Notch extracellular fragment Synonym: Synonym not specified Accession: U05414 Heterodimer Member Info: Next#PROTEIN#Serrate and Notch extracellular fragment#P01103##;Serrate#PROTEIN#Serrate#P01104#APX-1|F16B12.2|Jagged1|Jagged2#
- NI_sub_c_sub_s [cytosol]: symbol s63; protein; initial 0; GO:0043234. Long Name: Notch intracellular soluble fragment Synonym: Synonym not specified Accession: P01120
- a25_degraded [cytosol]: symbol s64; degraded; initial 0. Long Name: a25_degraded Synonym: Synonym not specified Accession: U02509
- LNXp80 [cytosol]: symbol s65; protein; initial 0.33; UniProt O70263 Lnx1. Long Name: LNXp80 Synonym: Ligand of Numb-protein X 80 kDa Accession: P01111
- Complex_br_(Notch/Delta) [cytosol]: symbol s67; complex; initial 0; GO:0043234. Long Name: Long Name: Delta and Notch (fucosylated) Synonym: Synonym not specified Accession: U05411 Heterodimer Member Info: Notch#PROTEIN#Notch#P01099#GLP-1|LIN-12|Notch1|Notch2|Notch3|Notch4#;Delta#PROTEIN#Delta#P01116#Delta-like1|Delta-like3|Delta-like4|DeltaC|LAG-2#
- E(spl)-C genes [nucleus]: symbol s75; gene; initial 0; UniProt Q5S414. Long Name: Enhancer of Split complex genes Synonym: Synonym not specified Accession: G01541
- s76 [default]: protein; initial 5
- s77 [default]: protein; initial 5
- dapt [default]: symbol s81; drug; initial 0
- gama secretase [default]: symbol s82; complex; initial 0; UniProt Q9NZ42 PSENEN; UniProt Q96BI3 APH1A

Reactions
1. r30 (transcriptional inhibition): Complex_br_(Su(H)/CoR) [nucleus] => E(spl)-C genes [nucleus]
   rate = kass_r30 * s32
2. r31 (transcriptional activation): Complex_br_(Mastermind/Su(H)/_br_CoA/NI_sub_c_sub_s) [nucleus] (active) => E(spl)-C genes [nucleus]
   rate = kass_r31 * s35 - kdiss_r31 * s75
3. r8 (truncation): NI_sub_c_sub_t [cytosol] <=> N_sub_tm [cytosol] + NI_sub_c_sub_s [cytosol]
   catalyst: gama secretase [default]
   rate = s82 * (kcatp_r8 * s15 / kM_r8_s15 - kcatn_r8 * s19 / kM_r8_s19 * s63 / kM_r8_s63) / (s15 / kM_r8_s15 + (1 + s19 / kM_r8_s19) * (1 + s63 / kM_r8_s63))
   reversible simple convenience kinetics
4. r9: Delta [default] <=> a7_degraded [default]
   catalyst: Neuralized [default]
   rate = s23 * (kcatp_r9 / kM_r9_s7 * s7 - kcatn_r9 / kM_r9_s22 * s22) / (1 + s7 / kM_r9_s7 + s22 / kM_r9_s22)
   kinetics of non-modulated unireactant enzymes
5. r10 (transport): NI_sub_c_sub_s [cytosol] <=> NI_sub_c_sub_s [nucleus]
   inhibitor: Numb [cytosol]
   rate = kI_r10_s25 / (kI_r10_s25 + s25) * (kass_r10 * s63 - kdiss_r10 * s24)
   mass action rate law for first order forward, first order reverse, reversible reactions, continuous scheme
6. r11 (dissociation): Complex_br_(Su(H)/CoR) [nucleus] <=> Su(H) [nucleus] + CoR [nucleus]
   catalyst: NI_sub_c_sub_s [nucleus]
   rate = s24 * (kcatp_r11 * s32 / kM_r11_s32 - kcatn_r11 * s26 / kM_r11_s26 * s28 / kM_r11_s28) / (s32 / kM_r11_s32 + (1 + s26 / kM_r11_s26) * (1 + s28 / kM_r11_s28))
   reversible simple convenience kinetics
7. r13 (heterodimer association): NI_sub_c_sub_s [nucleus] + Su(H) [nucleus] + Mastermind [nucleus] + CoA [nucleus] <=> Complex_br_(Mastermind/Su(H)/_br_CoA/NI_sub_c_sub_s) [nucleus] (active)
   rate = kass_r13 * s24 * s26 * s27 * s29 - kdiss_r13 * s35
   mass action rate law for , reversible reactions, continuous scheme
8. r16: NI_sub_c_sub_s [nucleus] + Ub [nucleus] <=> NI_sub_c_sub_s (ubiquitinated) [nucleus]
   catalyst: Sel 10 [nucleus]
   rate = (kcatp_r16 / (ki_r16_s39 * kM_r16_s39) * s38 * s24 * s39 - kcatn_r16 / kM_r16_s39 * s38 * s37) / (1 + s24 / ki_r16_s39 + s39 / ki_r16_s39 + s24 * s39 / (ki_r16_s39 * kM_r16_s39) + s37 / kM_r16_s39)
   reversible rapid-equilibrium random order ternary-complex mechanism with one product
9. r17: NI_sub_c_sub_s (ubiquitinated) [nucleus] <=> a46_degraded [nucleus]
   rate = kass_r17 * s37 - kdiss_r17 * s40
   mass action rate law for first order forward, first order reverse, reversible reactions, continuous scheme
10. r18: Notch [cytosol] + fucose [default] <=> Notch (unknown) [cytosol]
   catalyst: Neurotic [default]
   rate = (kcatp_r18 / (ki_r18_s4 * kM_r18_s4) * s42 * s1 * s4 - kcatn_r18 / kM_r18_s4 * s42 * s41) / (1 + s1 / ki_r18_s4 + s4 / ki_r18_s4 + s1 * s4 / (ki_r18_s4 * kM_r18_s4) + s41 / kM_r18_s4)
   reversible rapid-equilibrium random order ternary-complex mechanism with one product
11. r21 (heterodimer association): Notch (unknown) [cytosol] + Serrate [default] <=> Complex_br_(Serrate/Notch) [cytosol] (active)
   inhibitor: Fringe [default]
   rate = kI_r21_s2 / (kI_r21_s2 + s2) * (kass_r21 * s41 * s48 - kdiss_r21 * s53)
   mass action rate law for second order forward, first order reverse, reversible reactions, two reactants, continuous scheme
12. r25 (truncation): Complex_br_(Serrate/Notch) [cytosol] (active) <=> Complex_br_(Serrate/N_sub_ext) [default] + NI_sub_c_sub_t [cytosol]
   catalyst: TACE [cytosol]
   rate = s21 * (kcatp_r25 * s53 / kM_r25_s53 - kcatn_r25 * s60 / kM_r25_s60 * s15 / kM_r25_s15) / (s53 / kM_r25_s53 + (1 + s60 / kM_r25_s60) * (1 + s15 / kM_r25_s15))
   reversible simple convenience kinetics
13. r26: Numb [cytosol] <=> a25_degraded [cytosol]
   catalyst: LNXp80 [cytosol]
   rate = s65 * (kcatp_r26 / kM_r26_s25 * s25 - kcatn_r26 / kM_r26_s64 * s64) / (1 + s25 / kM_r26_s25 + s64 / kM_r26_s64)
   kinetics of non-modulated unireactant enzymes
14. r28 (heterodimer association): Delta [default] + Notch (unknown) [cytosol] <=> Complex_br_(Notch/Delta) [cytosol] (active)
   catalyst: Fringe [default]
   rate = (kcatp_r28 / (ki_r28_s41 * kM_r28_s41) * s2 * s7 * s41 - kcatn_r28 / kM_r28_s41 * s2 * s67) / (1 + s7 / ki_r28_s41 + s41 / ki_r28_s41 + s7 * s41 / (ki_r28_s41 * kM_r28_s41) + s67 / kM_r28_s41)
   reversible rapid-equilibrium random order ternary-complex mechanism with one product
15. r29 (truncation): Complex_br_(Notch/Delta) [cytosol] (active) <=> Complex_br_(Delta/N_sub_ext) [default] + NI_sub_c_sub_t [cytosol]
   catalyst: TACE [cytosol]
   rate = s21 * (kcatp_r29 * s67 / kM_r29_s67 - kcatn_r29 * s18 / kM_r29_s18 * s15 / kM_r29_s15) / (s67 / kM_r29_s67 + (1 + s18 / kM_r29_s18) * (1 + s15 / kM_r29_s15))
   reversible simple convenience kinetics
16. re16 (heterodimer association): s76 [default] + s77 [default] <=> gama secretase [default]
   inhibitor: dapt [default]
   rate = kI_re16_s81 / (kI_re16_s81 + s81) * (kass_re16 * s76 * s77 - kdiss_re16 * s82)
   mass action rate law for second order forward, first order reverse, reversible reactions, two reactants, continuous scheme

Parameters
kcatp_r8 = 0.5; kM_r8_s15 = 1; kcatn_r8 = 1.5; kM_r8_s19 = 2; kM_r8_s63 = 1.5; kcatp_r9 = 1.5; kM_r9_s7 = 1; kcatn_r9 = 0.04; kM_r9_s22 = 0.05; kass_r10 = 2; kdiss_r10 = 0.01; kI_r10_s25 = 1
kcatp_r11 = 0.5; kM_r11_s32 = 1; kcatn_r11 = 0.5; kM_r11_s26 = 1.5; kM_r11_s28 = 1; kass_r13 = 0.5; kdiss_r13 = 2; kcatp_r16 = 1; kcatn_r16 = 1; kM_r16_s39 = 1; ki_r16_s39 = 1; kass_r17 = 1.5
kdiss_r17 = 1.5; kcatp_r18 = 1; kcatn_r18 = 1.5; kM_r18_s4 = 1; ki_r18_s4 = 1.5; kass_r21 = 1.5; kdiss_r21 = 1.5; kI_r21_s2 = 1.5; kcatp_r25 = 1; kM_r25_s53 = 1.5; kcatn_r25 = 1.5; kM_r25_s60 = 1.25
kM_r25_s15 = 1.5; kcatp_r26 = 0.5; kM_r26_s25 = 1.7; kcatn_r26 = 1; kM_r26_s64 = 1.61; kcatp_r28 = 1.71; kcatn_r28 = 1.48; kM_r28_s41 = 1.64; ki_r28_s41 = 1.28; kcatp_r29 = 1.86; kM_r29_s67 = 1.61; kcatn_r29 = 1.78
kM_r29_s18 = 0.15; kM_r29_s15 = 1.87; kass_r30 = 1.95; kass_r31 = 0.055; kdiss_r31 = 2; kass_re16 = 0.004; kdiss_re16 = 2; kI_re16_s81 = 0.00594